Organism: Aliarcobacter butzleri (strain RM4018) (Arcobacter butzleri)

Member: Fructose-1,6-bisphosphatase class 1, gene fbp (Abu_1219), UniProt A8EU55, EC 3.1.3.11
  beta-D-fructose 1,6-bisphosphate + H2O = beta-D-fructose 6-phosphate + phosphate [RHEA:11064]
  Cofactors: Mg(2+)
  Location: Cytoplasm
  Evidence for the pathway: by sequence model

Pathway: gluconeogenesis (carbohydrate biosynthesis) in Aliarcobacter butzleri (strain RM4018) (Arcobacter butzleri).
